Anpep: innate immunity interactions
Curated in InnateDB. Organism: Mus musculus.

- Anpep interacts with Tlr4 (physical association). anti bait coimmunoprecipitation, macrophage, bone marrow, PMID 25801433